Organism: Gallus gallus

Receptors in cell-cell communication lists:
CNTN1 (Contactin-1): listed by ConnectomeDB2025; PMID 16899820
PTPRZ1: listed by ConnectomeDB2025; inferred from the human pair; PMID 37356715

Ligand: TNR
Protein name: Tenascin-R